Pathway figure: Biologically anchored knowledge expansion approach uncovers KLF4 as a novel insulin signaling regulator
Paper: Biologically anchored knowledge expansion approach uncovers KLF4 as a novel insulin signaling regulator. Annamalai Muthiah, et al. PLoS One. 2018;13(9):e0204100. PMC6150497, F3
Candidate Homo sapiens genes, from OCR of the figure and alias matching: SOCS3, IRS1, TNFRSF1A, IRS2, KLF4, CHD7, PTEN, PDK1, ATXN2, APLP2, RICTOR, TSC1, GSK3A, TBC1D4, RAB10, RCOR1, GYS1, AKT1
Candidate Mus musculus genes, from OCR of the figure and alias matching: Socs3, Irs1, Tnfrsf1a, Irs2, Klf4, Chd7, Pten, Pdk1, Atxn2, Aplp2, Rictor, Tsc1, Gsk3a, Tbc1d4, Rab10, Rcor1, Gys1, Akt1

Caption: A simple representation of key intermediates and modulators of the insulin signaling pathway is shown. Anchor genes in the pathway are marked in red and novel genes introduced into the network by BAKE are given in dashed boxes. Relationships between novel genes and anchor genes and between different anchor genes identified by BAKE are indicated by green broken lines. Gene associations were derived from the following BAKE clusters that were obtained using the 15 anchor genes together with the 20 closest neighbors of different anchor genes (anchor gene used given in parentheses, anchor genes forming clusters given in bold): KLF4-IRS2-TSC2, CHD7-GYS1 (IRS2); ATXN2-FRAP1, RCOR1-Rab10 (P110ß), ALPL2-AKT1 (AKT2), P110ß-AKT2-Rab10 (AKT1) and TSC2-FRAP1-Raptor (FRAP1).
